Curated chemical-gene interactions, Comparative Toxicogenomics Database
Organism: Mus musculus

The compound results in decreased expression of protein alternative form:
- App (PMID 17627676)

Compound: DP 155 (MeSH C514017)
